PPIH: innate immunity interactions
Curated in InnateDB. Organism: Homo sapiens.

EGR1 interacts with PPIH (physical association; PPIH dna). chromatin immunoprecipitation assay, prostate cancer cell line, PMID 19032775